Organism: Desulfotalea psychrophila (strain LSv54 / DSM 12343)

Sub-pathway: GMP from guanine
Step 1 of 1: Xanthine-guanine phosphoribosyltransferase, gene gpt (DP0680), UniProt Q6AQG4, EC 2.4.2.-, 2.4.2.22
  guanine + 5-phospho-alpha-D-ribose 1-diphosphate => GMP + diphosphate [RHEA:25424]
  xanthine + 5-phospho-alpha-D-ribose 1-diphosphate => XMP + diphosphate [RHEA:10800]
  hypoxanthine + 5-phospho-alpha-D-ribose 1-diphosphate => IMP + diphosphate [RHEA:17973]
  Cofactors: Mg(2+)
  Location: Cell inner membrane; Peripheral membrane protein
  Evidence for the pathway: by sequence model

Pathway: GMP biosynthesis via salvage pathway (purine metabolism) in Desulfotalea psychrophila (strain LSv54 / DSM 12343).
